# BAD:BCL-XL complex
Organism: Mus musculus
Complex Portal accession: CPX-2021
Also called: BAD:BCL-XL; BAD:BCLXL; BCL-XL:BAD; BCLXL:BAD
Assembly: Heterodimer

BH3 domain-containing BAD interacts with and inhibits anti-apoptotic BCL-XL.

Gene Ontology: positive regulation of apoptotic process (GO:0043065); BAD-BCL-xl complex (GO:0097137)

Components:
Bad (Bcl2-associated agonist of cell death, UniProt Q61337), 1 copy
Bcl2l1 (Bcl-2-like protein 1, UniProt Q64373-1), 1 copy

PDB structures: 2bzw
Evidence: biological system reconstruction evidence based on orthology evidence used in manual assertion (ECO:0005544)
References: PMID 14634621